MNXR202817: reaction in the MetaNetX namespace

Reaction: beta-D-fructose 6-phosphate + glycolaldehyde = D-erythrose 4-phosphate + L-erythrulose
Mass and charge balanced.

The same reaction in each source database:
- Rhea 78327: L-erythrulose + D-erythrose 4-phosphate = beta-D-fructose 6-phosphate + glycolaldehyde
